LONRF1 (LON peptidase N-terminal domain and ring finger 1)
Signalling relations curated in SPIKE. Organism: Homo sapiens.

- Interacts with: UBE2L6 (Y2H) [PMID 19549727]